Data on one enzyme class from the literature (BRENDA) (part 3 of 3)
Reaction: 2,6-dioxo-6-phenylhexa-3-enoate + H2O = benzoate + 2-oxopent-4-enoate

Purification:
- 2 isofunctional hydrolases H1 and H2; Sphingomonas sp. [Buenz 1993]
- BphD mutants purified by affinity chromatography to more than 95% homogeneity; Paraburkholderia xenovorans [Li 2006b]
- by metal affinity chromatography; Pseudomonas sp. [Riddle 2003]
- by metal affinity chromatography, to more than 90% homogeneity; Paraburkholderia xenovorans [Li 2006a]
- gel filtration, to homogeneity; Bacillus sp. (in: Bacteria) [Mukerjee-Dhar 2005]
- MhpC mutants purified by anion exchange chromatography to more than 95% homogeneity; Escherichia coli [Li 2006b]
- recombinant His-tagged wild-type and mutant enzymes from Escherichia coli strain BL21(DE3) by nickel affinity chromatography; Dyella ginsengisoli [Zhou 2013]
- standard method; Rhodococcus sp. [Nandhagopal 2001]
- to apparent homogeneity; Burkholderia cepacia [Seah 2000]
- to more than 90% homogeneitiy; Pseudomonas sp. [Speare 2004]
- to more than 99% homogeneity; Rhodococcus globerulus [Seah 2001]

Application:
- degradation (key determinant in the aerobic transformation of polychlorinated biphenyls by divergent biphenyl degraders); Rhodococcus globerulus [Seah 2001]
- environmental protection (potential enzyme resource for the biodegradation of biphenyl, bioremediation of the environmental pollution caused by biphenyl/polychlorinated biphenyls); Arthrobacter sp. YC-RL1 [Jia 2019]
- molecular biology (open reading frame corresponding to the pcbD gene consists of 855 base pairs with an ATG initiation codon and a TGA termination codon, able to encode a polypeptide with a molecular weight of 31732 containing 284 amino acid residues, deduced amino acid sequence has 62% identity with those of the HOPDA hydrolases of Pseudomonas putida KF715, P. pseudoalcaligenes KF707, and Burkholderia cepacia LB400, and also significant homology with those of other hydrolytic enzymes including esterase, transferase, and peptidase); Pseudomonas sp. [Lim 2000]
- molecular biology (the deduced amino acid sequence of CarC shows 30.3, 31.3, and 31.8% identity with meta-cleavage compound hydrolases TodF, XylF, and DmpD, respectively, from other Pseudomonas); Pseudomonas sp. [Riddle 2003]
- molecular biology (upstream of bphC are five ORFs, including bphD, exhibiting low homology with, and a different gene order from, previously characterized bph genes); Bacillus sp. (in: Bacteria) [Mukerjee-Dhar 2005]

Enzyme: EC 3.7.1.8: 2,6-dioxo-6-phenylhexa-3-enoate hydrolase.
Names used:
- 2-hydroxy-6-oxo-6-(2-aminophenyl)hexa-2,4-dienoic acid hydrolase; Pseudomonas sp. [Riddle 2003]
- 2-hydroxy-6-oxo-6-phenylhexa-2, 4-dienoate hydrolase; Arthrobacter sp. YC-RL1 [Jia 2019]
- 2-hydroxy-6-oxo-6-phenylhexa-2,4-dienoate hydrolase; Rhodococcus globerulus, Burkholderia cepacia, Pseudomonas sp., Mycobacterium tuberculosis [Seah 2001, Seah 2000, Lim 2000, Lack 2010]
- 2-hydroxy-6-oxo-6-phenylhexa-2,4-dienoic acid hydrolase; Paraburkholderia xenovorans [Horsman 2006]
- 2-hydroxy-6-oxo-6-phenylhexa-2,4-dieonic acid hydrolase; Rhodococcus sp. [Nandhagopal 2001]
- 6-phenyl HODA hydrolase; Bacillus sp. (in: Bacteria) [Mukerjee-Dhar 2005]
- BphD; Paraburkholderia xenovorans, Pseudomonas sp., Burkholderia cepacia, Bacillus sp. (in: Bacteria), Rhodococcus sp., Dyella ginsengisoli, Arthrobacter sp. YC-RL1 [Horsman 2006, Li 2006a, Li 2006b, Speare 2002, Seah 2000, Mukerjee-Dhar 2005, Speare 2004, Ruzzini 2012a, Ruzzini 2012b, Siirola 2013, Zhou 2013, Li 2015, Jia 2019, Dong 2017]
- BphD enzyme; Rhodococcus sp. [Nandhagopal 2001]
- BphDP6; Rhodococcus globerulus [Seah 2001]
- CarC; Pseudomonas sp. [Riddle 2003]
- HOPDA hydrolase; Paraburkholderia xenovorans, Rhodococcus globerulus, Burkholderia cepacia, Pseudomonas sp., Arthrobacter sp. YC-RL1 [Horsman 2006, Seah 2001, Seah 2000, Lim 2000, Riddle 2003, Jia 2019]
- HPDA hydrolase; Rhodococcus sp. [Nandhagopal 2001]
- HsaD; Mycobacterium tuberculosis [Lack 2010]
- LigY; Sphingobium sp. SYK-6 [Kuatsjah 2018]
- MCP hydrolase; Paraburkholderia xenovorans, Rhodococcus sp., Dyella ginsengisoli [Ruzzini 2012b, Siirola 2013, Zhou 2013]
- meta-cleavage product hydrolase; Paraburkholderia xenovorans, Rhodococcus sp., Dyella ginsengisoli [Ruzzini 2012b, Siirola 2013, Zhou 2013, Li 2015]
- MhpC; Escherichia coli [Li 2006a, Li 2006b]

References:
[Buenz 1993] Buenz, P.V.; Falchetto, R.; Cook, A.M. Purification of two isofunctional hydrolases (EC 3.7.1.8) in the degradative pathway for dibenzofuran in Sphingomonas sp. strain RW1 (1993), Biodegradation, 4, 171-178.
[Horsman 2006] Horsman, G.P.; Ke, J.; Dai, S.; Seah, S.Y.; Bolin, J.T.; Eltis, L.D. Kinetic and structural insight into the mechanism of BphD, a C-C bond hydrolase from the biphenyl degradation pathway (2006), Biochemistry, 45, 11071-11086.
[Li 2006a] Li, J.J.; Li, C.; Blindauer, C.A.; Bugg, T.D. Evidence for a gem-diol reaction intermediate in bacterial C-C hydrolase enzymes BphD and MhpC from 13C NMR spectroscopy (2006), Biochemistry, 45, 12461-12469.
[Li 2006b] Li, C.; Li, J.J.; Montgomery, M.G.; Wood, S.P.; Bugg, T.D. Catalytic role for arginine 188 in the C-C hydrolase catalytic mechanism for Escherichia coli MhpC and Burkholderia xenovorans LB400 BphD (2006), Biochemistry, 45, 12470-12479.
[Speare 2002] Speare, D.M.; Olf, P.; Bugg, T.D. Hammett analysis of a C-C hydrolase-catalysed reaction using synthetic 6-aryl-2-hydroxy-6-ketohexa-2,4-dienoic acid substrates (2002), Chem. Commun. (Camb. ), 2002, 2304-2305.
[Seah 2001] Seah, S.Y.; Labbe, G.; Kaschabek, S.R.; Reifenrath, F.; Reineke, W.; Eltis, L.D. Comparative specificities of two evolutionarily divergent hydrolases involved in microbial degradation of polychlorinated biphenyls (2001), J. Bacteriol., 183, 1511-1516.
[Seah 2000] Seah, S.Y.; Labbe, G.; Nerdinger, S.; Johnson, M.R.; Snieckus, V.; Eltis, L.D. Identification of a serine hydrolase as a key determinant in the microbial degradation of polychlorinated biphenyls (2000), J. Biol. Chem., 275, 15701-15708.
[Lim 2000] Lim, J.; Lee, J.; Lim, J.; Min, K.R.; Kim, C.; Kim, Y. Characterization of the pcbD gene encoding 2-hydroxy-6-oxo-6-phenylhexa-2,4-dienoate hydrolase from Pseudomonas sp. P20 (2000), J. Microbiol. Biotechnol., 10, 258-263.
[Nandhagopal 2001] Nandhagopal, N.; Yamada, A.; Hatta, T.; Masai, E.; Fukuda, M.; Mitsui, Y.; Senda, T. Crystal structure of 2-hydroxyl-6-oxo-6-phenylhexa-2,4-dienoic acid (HPDA) hydrolase (BphD enzyme) from the Rhodococcus sp. strain RHA1 of the PCB degradation pathway (2001), J. Mol. Biol., 309, 1139-1151.
[Mukerjee-Dhar 2005] Mukerjee-Dhar, G.; Shimura, M.; Miyazawa, D.; Kimbara, K.; Hatta, T. bph genes of the thermophilic PCB degrader, Bacillus sp. JF8: characterization of the divergent ring-hydroxylating dioxygenase and hydrolase genes upstream of the Mn-dependent BphC (2005), Microbiology, 151, 4139-4151.
[Speare 2004] Speare, D.M.; Fleming, S.M.; Beckett, M.N.; Li, J.J.; Bugg, T.D. Synthetic 6-aryl-2-hydroxy-6-ketohexa-2,4-dienoic acid substrates for C-C hydrolase BphD: investigation of a general base catalytic mechanism (2004), Org. Biomol. Chem., 2, 2942-2950.
[Riddle 2003] Riddle, R.R.; Gibbs, P.R.; Willson, R.C.; Benedik, M.J. Purification and properties of 2-hydroxy-6-oxo-6-(2-aminophenyl)hexa-2,4-dienoic acid hydrolase involved in microbial degradation of carbazole (2003), Protein Expr. Purif., 28, 182-189.
[Lack 2010] Lack, N.; Yam, K.; Lowe, E.; Horsman, G.; Owen, R.; Sim, E.; Eltis, L. Characterization of a carbon-carbon hydrolase from Mycobacterium tuberculosis involved in cholesterol metabolism (2010), J. Biol. Chem., 285, 434-443.
[Ruzzini 2012a] Ruzzini, A.C.; Horsman, G.P.; Eltis, L.D. The catalytic serine of MCP hydrolases is activated differently for C-O bond cleavage than for C-C bond cleavage (2012), Biochemistry, 51, 5831-5840.
[Ruzzini 2012b] Ruzzini, A.C.; Ghosh, S.; Horsman, G.P.; Foster, L.J.; Bolin, J.T.; Eltis, L.D. Identification of an acyl-enzyme intermediate in a meta-cleavage product hydrolase reveals the versatility of the catalytic triad (2012), J. Am. Chem. Soc., 134, 4615-4624.
[Siirola 2013] Siirola, E.; Frank, A.; Grogan, G.; Kroutil, W. C-C hydrolases for biocatalysis (2013), Adv. Synth. Catal., 355, 1677-1691.
[Zhou 2013] Zhou, H.; Qu, Y.; Kong, C.; Shen, E.; Wang, J.; Zhang, X.; Ma, Q.; Zhou, J. The key role of a non-active-site residue Met148 on the catalytic efficiency of meta-cleavage product hydrolase BphD (2013), Appl. Microbiol. Biotechnol., 97, 10399-10411.
[Li 2015] Li, Y.; Zhang, R.; Du, L.; Zhang, Q.; Wang, W. Insight into the catalytic mechanism of meta-cleavage product hydrolase BphD: a quantum mechanics/molecular mechanics study (2015), RSC Adv., 5, 66591-66597.
[Kuatsjah 2018] Kuatsjah, E.; Chan, A.; Hurst, T.; Snieckus, V.; Murphy, M.; Eltis, L. Metal- and serine-dependent meta-cleavage product hydrolases utilize similar nucleophile-activation strategies (2018), ACS Catal., 8, 11622-11632 .
[Jia 2019] Jia, Y.; Wang, J.; Ren, C.; Nahurira, R.; Khokhar, I.; Wang, J.; Fan, S.; Yan, Y. Identification and characterization of a meta-cleavage product hydrolase involved in biphenyl degradation from Arthrobacter sp. YC-RL1 (2019), Appl. Microbiol. Biotechnol., 103, 6825-6836 .
[Dong 2017] Dong, L.; Zhang, S.; Liu, Y. A water-assisted nucleophilic mechanism utilized by BphD, the meta-cleavage product hydrolase in biphenyl degradation (2017), J. Mol. Graph. Model., 76, 448-455 .